Negative regulation of (Binding of G alpha i-GTP and adenylate cyclase) ( GPCR signaling (pertussis toxin) )

Organism: Homo sapiens
Source: INOH (Pathway Commons 12) MI0025188

PMID: 14734786

Child pathways:
- Adenylate cyclase activation signaling ( GPCR signaling (pertussis toxin) )

Participating genes (sub-pathways included) (11): ADCY1, ADCY10, ADCY2, ADCY3, ADCY4, ADCY5, ADCY6, ADCY7, ADCY8, ADCY9, GNAS